Nucleotide Salvage Pathway in Plasmodium knowlesi strain H
Subsystem of iAM_Pk459, a genome-scale metabolic model of Plasmodium knowlesi strain H. It holds 54 reactions and 34 genes.
The model file names no subsystems; reactions are grouped by the subsystem or pathway that their identifiers have in BiGG, VMH, KEGG or MetaCyc, so a group may be only a fragment of its pathway.

1. Guanylate cyclase (GUACYC), EC 4.6.1.2, 4.6.1.1
   GTP => 3',5'-Cyclic GMP + Diphosphate  (cytosol)
   Genes: PKNH_1110800 or PKNH_0936600

2. 3',5'-cyclic-nucleotide phosphodiesterase (PDE4), EC 3.1.4.35, 3.1.4.17
   3',5'-Cyclic GMP + H2O => GMP + H+  (cytosol)
   Genes: PKNH_1422200 or PKNH_1210500 or PKNH_1422100 or PKNH_1458800 or PKNH_1309400

3. 5'-nucleotidase (GMP) (NTD9), EC 3.1.3.5
   GMP + H2O => Guanosine + Phosphate  (cytosol)
   Genes: PKNH_1305800

4. Purine-nucleoside phosphorylase (Guanosine) (PUNP3), EC 2.4.2.15, 2.4.2.1
   Guanosine + Phosphate <=> Guanine + Alpha-D-Ribose 1-phosphate  (cytosol)
   Genes: PKNH_1019800

5. Guanine phosphoribosyltransferase (GUAPRT), EC 2.4.2.8, 2.4.2.7, 2.4.2.22
   Guanine + 5-Phospho-alpha-D-ribose 1-diphosphate => GMP + Diphosphate  (cytosol)
   Genes: PKNH_0812200

6. Guanylate kinase (GMP:ATP) (GK1), EC 2.7.4.8
   ATP + GMP <=> ADP + GDP  (cytosol)
   Genes: PKNH_0727200 or PKNH_1471300

7. Purine-nucleoside phosphorylase (Deoxyguanosine) (PUNP4), EC 2.4.2.1, 2.4.2.4
   Deoxyguanosine + Phosphate <=> 2-Deoxy-D-ribose 1-phosphate + Guanine  (cytosol)
   Genes: PKNH_1019800

8. Purine-nucleoside phosphorylase (Deoxyadenosine) (PUNP2), EC 2.4.2.1
   Deoxyadenosine + Phosphate <=> 2-Deoxy-D-ribose 1-phosphate + Adenine  (cytosol)
   Genes: PKNH_1019800

9. Purine-nucleoside phosphorylase (Deoxyinosine) (PUNP6), EC 2.4.2.1, 2.4.2.4
   Deoxyinosine + Phosphate <=> 2-Deoxy-D-ribose 1-phosphate + Hypoxanthine  (cytosol)
   Genes: PKNH_1019800

10. Hypoxanthine phosphoribosyltransferase (Hypoxanthine) (HXPRT), EC 2.4.2.8
   Hypoxanthine + 5-Phospho-alpha-D-ribose 1-diphosphate => IMP + Diphosphate  (cytosol)
   Genes: PKNH_0812200

11. 5'-nucleotidase (IMP) (NTD11), EC 3.1.3.5, 3.1.3.99
   H2O + IMP => Inosine + Phosphate  (cytosol)
   Genes: PKNH_1305800

12. Purine-nucleoside phosphorylase (Inosine) (PUNP5), EC 2.4.2.15, 2.4.2.1
   Inosine + Phosphate <=> Hypoxanthine + Alpha-D-Ribose 1-phosphate  (cytosol)
   Genes: PKNH_1019800

13. Pyrimidine-nucleoside phosphorylase (uracil) (PYNP2r), EC 2.4.2.3, 2.4.2.2
   Phosphate + Uridine <=> Alpha-D-Ribose 1-phosphate + Uracil  (cytosol)
   Genes: PKNH_1019800

14. Purine-nucleoside phosphorylase (Xanthosine) (PUNP7), EC 2.4.2.1, 2.4.2.-
   Phosphate + Xanthosine <=> Alpha-D-Ribose 1-phosphate + Xanthine  (cytosol)
   Genes: PKNH_1019800

15. Xanthine phosphoribosyltransferase (XPPT), EC 2.4.2.8, 2.4.2.22
   5-Phospho-alpha-D-ribose 1-diphosphate + Xanthine => Diphosphate + Xanthosine 5'-phosphate  (cytosol)
   Genes: PKNH_0812200

16. Adenine phosphoribosyltransferase (ADPT), EC 2.4.2.8, 2.4.2.7
   Adenine + 5-Phospho-alpha-D-ribose 1-diphosphate <=> AMP + Diphosphate  (cytosol)

17. Nucleoside diphosphatase  ADP (NDP1), EC 3.6.1.5, 3.1.3.2, 3.6.1.9, 3.6.1.53, 3.6.1.15
   ADP + H2O => AMP + H+ + Phosphate  (cytosol)
   Genes: PKNH_1424000

18. Nucleoside diphosphatase  GDP (NDP3), EC 3.6.1.6, 3.6.1.5, 3.6.1.42
   GDP + H2O => GMP + H+ + Phosphate  (cytosol)
   Genes: PKNH_1206800 or PKNH_1251800

19. Nucleoside-diphosphate kinase (ATP:GDP) (NDPK1), EC 2.7.4.6
   ATP + GDP <=> ADP + GTP  (cytosol)
   Genes: PKNH_1144900 or PKNH_1104800

20. Nucleoside-diphosphate kinase (ATP:UDP) (NDPK2), EC 2.7.4.6
   ATP + UDP <=> ADP + UTP  (cytosol)
   Genes: PKNH_1104800 or PKNH_1144900

21. Nicotinate-nucleotide adenylyltransferase (NNATr), EC 2.7.7.18, 2.7.7.1
   ATP + H+ + Nicotinate D-ribonucleotide => Deamino-NAD+ + Diphosphate  (cytosol)
   Genes: PKNH_1201000

22. 5'-nucleotidase (AMP) (NTD7), EC 3.1.3.5
   AMP + H2O => Adenosine + Phosphate  (cytosol)
   Genes: PKNH_1424000

23. Adenosine deaminase (ADA), EC 3.5.4.4
   Adenosine + H2O + H+ => Inosine + Ammonium  (cytosol)
   Genes: PKNH_0614300

24. Ribonucleoside-diphosphate reductase (ADP) (RNDR1), EC 1.17.4.1
   ADP + Reduced thioredoxin => DADP + H2O + Oxidized thioredoxin  (cytosol)
   Genes: PKNH_0423900 and PKNH_1352500 and PKNH_0815900 and PKNH_1224600

25. Nucleoside-diphosphate kinase (ATP:dADP) (NDPK8), EC 2.7.4.6
   ATP + DADP <=> ADP + DATP  (cytosol)
   Genes: PKNH_1104800 or PKNH_1144900

26. Deoxyadenylate kinase (DADK), EC 2.7.4.11, 2.7.4.13, 2.7.4.3
   ATP + DAMP <=> ADP + DADP  (cytosol)
   Genes: PKNH_0808600 or PKNH_0202600 or PKNH_0836900 or PKNH_0503500

27. UMP kinase (UMPK), EC 2.7.4.4, 2.7.4.22, 2.7.4.14
   ATP + UMP <=> ADP + UDP  (cytosol)
   Genes: PKNH_0202100

28. ADPribose diphosphatase (ADPRDP), EC 3.6.1.13
   ADPribose + H2O => AMP + 2 H+ + Alpha-D-Ribose 5-phosphate  (cytosol)

29. Cytidylate kinase (CMP) (CYTK1), EC 2.7.4.25, 2.7.4.14
   ATP + CMP <=> ADP + CDP  (cytosol)
   Genes: PKNH_0202100

30. Nucleoside-diphosphate kinase (ATP:CDP) (NDPK3), EC 2.7.4.6
   ATP + CDP <=> ADP + CTP  (cytosol)
   Genes: PKNH_1104800 or PKNH_1144900

31. Nucleoside-triphosphatase (CTP) (NTP5), EC 3.6.1.5, 3.6.1.15
   CTP + H2O => CDP + H+ + Phosphate  (cytosol)
   Genes: PKNH_1424000

32. Ribonucleoside-diphosphate reductase (CDP) (RNDR3), EC 1.17.4.1
   CDP + Reduced thioredoxin => DCDP + H2O + Oxidized thioredoxin  (cytosol)
   Genes: PKNH_0423900 and PKNH_1352500 and PKNH_0815900 and PKNH_1224600

33. Nucleoside-diphosphate kinase (ATP:dCDP) (NDPK7), EC 2.7.4.6
   ATP + DCDP <=> ADP + DCTP  (cytosol)
   Genes: PKNH_1104800 or PKNH_1144900

34. DCTP deaminase (DCTPD), EC 3.5.4.13
   DCTP + H2O + H+ => DUTP + Ammonium  (cytosol)
   Genes: PKNH_1251500

35. DUTP diphosphatase (DUTPDP), EC 3.6.1.-, 3.6.1.23, 3.6.1.9
   DUTP + H2O => DUMP + H+ + Diphosphate  (cytosol)
   Genes: PKNH_0925100

36. Uridylate kinase (dUMP) (URIDK2r), EC 2.7.4.13, 2.7.4.4, 2.7.4.9
   ATP + DUMP <=> ADP + DUDP  (cytosol)
   Genes: PKNH_1471300

37. Nucleoside-diphosphate kinase (ATP:dUDP) (NDPK6), EC 2.7.4.6
   ATP + DUDP <=> ADP + DUTP  (cytosol)
   Genes: PKNH_1144900 or PKNH_1104800

38. Thymidylate synthase (TMDS), EC 2.1.1.45
   DUMP + 5,10-Methylenetetrahydrofolate => 7,8-Dihydrofolate + DTMP  (cytosol)
   Genes: PKNH_0509600

39. DTMP kinase (DTMPK), EC 2.7.4.13, 2.7.4.12, 2.7.4.9
   ATP + DTMP <=> ADP + DTDP  (cytosol)
   Genes: PKNH_1471300

40. Nucleoside-diphosphate kinase (ATP:dTDP) (NDPK4), EC 2.7.4.6
   ATP + DTDP <=> ADP + DTTP  (cytosol)
   Genes: PKNH_1104800 or PKNH_1144900

41. Cytidylate kinase (dCMP) (CYTK2), EC 2.7.4.13, 2.7.4.14, 2.7.4.25
   ATP + DCMP <=> ADP + DCDP  (cytosol)
   Genes: PKNH_0202100

42. Ribonucleoside-diphosphate reductase (CDP) (glutaredoxin) (RNDR3b)
   CDP + Glutaredoxin (reduced) => DCDP + Glutaredoxin (oxidized) + H2O  (cytosol)
   Genes: PKNH_0423900 and PKNH_1352500 and PKNH_0815900 and PKNH_0836400

43. Deoxyadenosine deaminase (DADA), EC 3.5.4.4
   Deoxyadenosine + H2O + H+ => Deoxyinosine + Ammonium  (cytosol)
   Genes: PKNH_0614300

44. Ribonucleoside-diphosphate reductase (ADP) (glutaredoxin) (RNDR1b)
   ADP + Glutaredoxin (reduced) => DADP + Glutaredoxin (oxidized) + H2O  (cytosol)
   Genes: PKNH_0423900 and PKNH_1352500 and PKNH_0815900 and PKNH_0836400

45. Ribonucleoside-diphosphate reductase (GDP) (RNDR2), EC 1.17.4.1
   GDP + Reduced thioredoxin => DGDP + H2O + Oxidized thioredoxin  (cytosol)
   Genes: PKNH_0423900 and PKNH_1352500 and PKNH_0815900 and PKNH_1224600

46. Nucleoside diphosphatase  dGDP (NDP4), EC 3.1.3.5, 3.6.1.6
   DGDP + H2O => DGMP + H+ + Phosphate  (cytosol)
   Genes: PKNH_1206800 or PKNH_1251800

47. Deoxyguanylate kinase (dGMP:ATP) (DGK1), EC 2.7.4.13, 2.7.4.12, 2.7.4.8
   ATP + DGMP <=> ADP + DGDP  (cytosol)
   Genes: PKNH_0727200 or PKNH_1471300

48. Nucleoside-diphosphate kinase (ATP:dGDP) (NDPK5), EC 2.7.4.6
   ATP + DGDP <=> ADP + DGTP  (cytosol)
   Genes: PKNH_1104800 or PKNH_1144900

49. Ribonucleoside-diphosphate reductase (GDP) (glutaredoxin) (RNDR2b)
   GDP + Glutaredoxin (reduced) => DGDP + Glutaredoxin (oxidized) + H2O  (cytosol)
   Genes: PKNH_0423900 and PKNH_1352500 and PKNH_0815900 and PKNH_0836400

50. Ribonucleoside-diphosphate reductase (UDP) (RNDR4), EC 1.17.4.1
   Reduced thioredoxin + UDP => DUDP + H2O + Oxidized thioredoxin  (cytosol)
   Genes: PKNH_0423900 and PKNH_1352500 and PKNH_0815900 and PKNH_1224600

51. Ribonucleoside-diphosphate reductase (UDP) (glutaredoxin) (RNDR4b)
   Glutaredoxin (reduced) + UDP => DUDP + Glutaredoxin (oxidized) + H2O  (cytosol)
   Genes: PKNH_0423900 and PKNH_1352500 and PKNH_0815900 and PKNH_0836400

52. Adenylate kinase (ADK1), EC 2.7.4.3
   AMP + ATP <=> 2 ADP  (cytosol)
   Genes: PKNH_0808600 or PKNH_0202600 or PKNH_0836900 or PKNH_0503500

53. Adenylate cyclase (ADNCYC), EC 4.6.1.1
   ATP => CAMP + Diphosphate  (cytosol)
   Genes: PKNH_1353500 or PKNH_0116300

54. 3',5'-cyclic-nucleotide phosphodiesterase (PDE1), EC 3.1.4.53, 3.1.4.17
   CAMP + H2O => AMP + H+  (cytosol)
   Genes: PKNH_1422200 or PKNH_1210500 or PKNH_1422100 or PKNH_1458800

Genes: PKNH_1471300, PKNH_0925100, PKNH_1110800, PKNH_0936600, PKNH_0812200, PKNH_1424000, PKNH_1206800, PKNH_1251800, PKNH_1144900, PKNH_1104800, PKNH_1201000, PKNH_1305800, PKNH_1019800, PKNH_0423900, PKNH_1352500, PKNH_0815900, PKNH_1224600, PKNH_0202100, PKNH_0614300, PKNH_0808600, PKNH_0202600, PKNH_0836900, PKNH_0503500, PKNH_1251500, PKNH_0727200, PKNH_1422200, PKNH_1210500, PKNH_1422100, PKNH_1458800, PKNH_1309400, PKNH_0836400, PKNH_0509600, PKNH_1353500, PKNH_0116300